Left side:
- 1,2-di-(9Z,12Z-octadecadienoyl)-sn-glycero-3-phosphocholine [1,2-di-[(9Z,12Z)-octadecadienoyl]-sn-glycero-3-phosphocholine]: CHEBI:42027; formula C44H80NO8P, charge 0; SMILES CCCCC/C=C\C/C=C\CCCCCCCC(=O)OC[C@H](COP(=O)([O-])OCC[N+](C)(C)C)OC(=O)CCCCCCC/C=C\C/C=C\CCCCC
- H2O [water]: CHEBI:15377; formula H2O, charge 0; SMILES O
Right side:
- 2-(9Z,12Z-octadecadienoyl)-sn-glycero-3-phosphocholine [2-linoleoyl-sn-glycero-3-phosphocholine]: CHEBI:76084; formula C26H50NO7P, charge 0; SMILES CCCCC/C=C\C/C=C\CCCCCCCC(=O)O[C@H](CO)COP(=O)([O-])OCC[N+](C)(C)C
- (9Z,12Z)-octadecadienoate [linoleate]: CHEBI:30245; formula C18H31O2, charge -1; SMILES CCCCC/C=C\C/C=C\CCCCCCCC(=O)[O-]
- H(+) [hydron]: CHEBI:15378; formula H, charge 1; SMILES [H+]
Reaction SMILES (left to right): CCCCC/C=C\C/C=C\CCCCCCCC(=O)OC[C@H](COP(=O)([O-])OCC[N+](C)(C)C)OC(=O)CCCCCCC/C=C\C/C=C\CCCCC.[H]O[H]>>CCCCC/C=C\C/C=C\CCCCCCCC(=O)O[C@H](CO)COP(=O)([O-])OCC[N+](C)(C)C.CCCCC/C=C\C/C=C\CCCCCCCC(=O)[O-].[H+]
Status: approved, chemically balanced.

Enzymes curated in Swiss-Prot (1 proteins, 1 organisms):
- Arabidopsis thaliana (Mouse-ear cress): PLIP2, Phospholipase A1 PLIP2, chloroplastic (F4HXL0; physiological direction left-to-right; experimental; PMID:29666162)

Literature: PMID:29666162

These participants make up RHEA:56640: 1,2-di-(9Z,12Z-octadecadienoyl)-sn-glycero-3-phosphocholine + H2O = 2-(9Z,12Z-octadecadienoyl)-sn-glycero-3-phosphocholine + (9Z,12Z)-octadecadienoate + H(+)
